superpathway of chorismate metabolism (part 1 of 2)

Organism: Escherichia coli K-12 MG1655
Source: EcoCyc 27.1

Identifier: ALL-CHORISMATE-PWY
Sub-pathways: superpathway of tetrahydrofolate biosynthesis; menaquinol-8 biosynthesis; demethylmenaquinol-8 biosynthesis I; 2-carboxy-1,4-naphthoquinol biosynthesis; enterobactin biosynthesis; superpathway of ubiquinol-8 biosynthesis (early decarboxylation); superpathway of aromatic amino acid biosynthesis

Summary:
Chorismate is the principal common precursor of the aromatic amino acids tryptophan, tyrosine and phenylalanine, as well as the essential compounds tetrahydrofolate, ubiquinone-8, menaquinone-8 and enterobactin (enterochelin). The pathway from D-erythrose-4-phosphate to chorismate is known as the common pathway, or shikimate pathway. A review of the elucidation of the common pathway and its terminal pathway branches to the aromatic amino acids can be found in the reference below.

Review: Pittard, J. and J. Yang (2008) "Biosynthesis of the Aromatic Aminio Acids." EcoSal 3.6.1.8

Reactions in order (part 1 of 2):
[3-dehydroquinate biosynthesis I]
1. phosphoenolpyruvate + D-erythrose 4-phosphate + H2O => 3-deoxy-D-arabino-heptulosonate 7-phosphate + phosphate (EC 2.5.1.54; DAHPSYN-RXN)
   enzyme: 3-deoxy-7-phosphoheptulonate synthase, encoded by aroF (b2601); inhibited by 3-deoxy-D-arabino-heptulosonate 7-phosphate, L-tyrosine (competitive), phosphate (noncompetitive), phosphate; Km D-erythrose 4-phosphate 81.4 µM, phosphoenolpyruvate 9 µM, phosphoenolpyruvate 13 µM, D-erythrose 4-phosphate 96.5 µM, phosphoenolpyruvate 5.8 µM; kcat phosphoenolpyruvate 29.5 /s, phosphoenolpyruvate 32 /s, phosphoenolpyruvate 122 /s; evidence: experimental, PMID 6104668, 6146618, 9387
   enzyme: 3-deoxy-7-phosphoheptulonate synthase, encoded by aroH (b1704); activated by Fe2+; inhibited by L-tryptophan; Km D-erythrose 4-phosphate 76 µM; kcat phosphoenolpyruvate 20.6 /s; evidence: experimental, PMID 1677907, 4218228, 4939760, 2903857, 6167722, 1672127, 9398312
   enzyme: 3-deoxy-7-phosphoheptulonate synthase, encoded by aroG (b0754); cofactors: Fe2+; inhibited by 2-phospho-D-glycerate (competitive), L-dihydrophenylalanine, 3-methylphosphoenolpyruvate (competitive), 3-propylphosphoenolpyruvate (competitive), L-alanine, β-2-thienyl-D,L-Alanine, 2,3-diphospho-D-glycerate (competitive), L-phenylalanine (allosteric), L-phenylalanine, 2 (competitive); Km D-erythrose 4-phosphate 21 µM, D-erythrose 4-phosphate 86 µM, D-erythrose 4-phosphate 250 µM, D-erythrose 4-phosphate 900 µM, phosphoenolpyruvate 9 µM, phosphoenolpyruvate 35 µM, phosphoenolpyruvate 80 µM; kcat phosphoenolpyruvate 32 /s, phosphoenolpyruvate 62.3 /s, D-erythrose 4-phosphate 71 /s; evidence: experimental, PMID 6125934, 15837321, 12952, 26682, 27065204, 10988284, 9883883, 15378531. Note: The enzyme was initially isolated from the E. coli W mutant 83-24 [PMID 14850475, 13654249].  L-tryptophan and L-tyrosine also inhibit the enzymatic activity by ~20% at a concentration of 100 µM [PMID 27065204].
2. 3-deoxy-D-arabino-heptulosonate 7-phosphate => phosphate + 3-dehydroquinate (EC 4.2.3.4; 3-DEHYDROQUINATE-SYNTHASE-RXN)
   enzyme: 3-dehydroquinate synthase, encoded by aroB (b3389); cofactors: Zn2+, NAD+, Co2+; inhibited by a oxygen substituted quinate, DAHP-o-methyl glycoside, α-(2,6-anhydro-3-deoxy-D-arabino-heptulopyranosid)onate 7-phosphonate (competitive), α-(2,6-anhydro-3-deoxy-D-arabino-heptulopyranosid)onate 7-phosphate (competitive), β-(2,6-anhydro-3-deoxy-D-arabino-heptulopyranosid)onate 7-phosphate (competitive), NAD+, 3-deoxy-D-arabino-heptulosonate 7-phosphate (competitive); Km 3-deoxy-D-arabino-heptulosonate 7-phosphate 0.55 µM, 3-deoxy-D-arabino-heptulosonate 7-phosphate 0.6 µM, 3-deoxy-D-arabino-heptulosonate 7-phosphate 5.7 µM, 3-deoxy-D-arabino-heptulosonate 7-phosphate 33 µM; kcat 3-deoxy-D-arabino-heptulosonate 7-phosphate 16 /s, 3-deoxy-D-arabino-heptulosonate 7-phosphate 25000 /s; evidence: experimental, PMID 353051, 344312, 6386050, 793638, 3009224, 2514789
[chorismate biosynthesis from 3-dehydroquinate]
3. 3-dehydroquinate <=> H2O + 3-dehydroshikimate (EC 4.2.1.10; 3-DEHYDROQUINATE-DEHYDRATASE-RXN)
   enzyme: 3-dehydroquinate dehydratase, encoded by aroD (b1693); inhibited by 3-dehydroquinate, chloride (competitive), acetate (competitive), diethylpyrocarbonate, sodium tetrahydridoborate, succinate (competitive); Km 3-dehydroquinate 15 µM, 3-dehydroquinate 440 µM, 3-dehydroquinate 18 µM; evidence: experimental, PMID 3541912, 7021325, 2950851
4. H+ + NADPH + 3-dehydroshikimate => NADP+ + shikimate (EC 1.1.1.25; SHIKIMATE-5-DEHYDROGENASE-RXN)
   enzyme: shikimate dehydrogenase, encoded by aroE (b3281); inhibited by shikimate (mixed); Km shikimate 130 µM, NADP+ 58 µM, shikimate 102 µM, NADP+ 347 µM, 3-dehydroquinate 1200 µM, 3-dehydroshikimate 110 µM, NADP+ 56 µM, shikimate 65 µM; kcat shikimate 190 /s, NADP+ 186 /s, shikimate 8750 /s, shikimate 236.667 /s; evidence: experimental, PMID 3883995, 12637497, 21279669, 28633311. Note: The enzyme is often assayed in the reverse direction in vitro [PMID 3883995, 12637497]. It is also able to further dehydrogenate 3-dehydroshikimate to 3,5-dehydroshikimate, which spontaneously converts to gallic acid [PMID 21279669].  Partial purification of the enzyme from E. coli W was reported by [PMID 14367339].  Contrary to previous results, [PMID 28633311] showed a small amount of activity of the wild-type enzyme with NAD+.
5. shikimate + ATP => H+ + shikimate 3-phosphate + ADP (EC 2.7.1.71; SHIKIMATE-KINASE-RXN)
   enzyme: shikimate kinase, encoded by aroL (b0388); cofactors: Mg2+; Km ATP 160 µM, shikimate 200 µM; evidence: experimental, PMID 222728, 3001024, 3001025, 3026317, 3001029, 3037263
   enzyme: shikimate kinase, encoded by aroK (b3390); Km shikimate 400 µM, shikimate 5000 µM, shikimate 20000 µM; evidence: author statement, experimental, PMID 222728, 1309529, 3001029, 8682786, 22728194, 27558633, 3037263, 23526945. Note: In unpublished observations cited in [PMID 3001029], the Km for shikimate appeared to be >20 mM. With partially purified enzyme, the Km for shikimate was >5 mM [PMID 3037263].
6. shikimate 3-phosphate + phosphoenolpyruvate <=> 5-enolpyruvoyl-shikimate 3-phosphate + phosphate (EC 2.5.1.19; 2.5.1.19-RXN)
   enzyme: 3-phosphoshikimate 1-carboxyvinyltransferase, encoded by aroA (b0908); activated by phosphoenolpyruvate; inhibited by 5-enolpyruvoyl-shikimate 3-phosphate, pyridoxal 5'-phosphate, glyphosate (competitive), pyruvate, 3-bromopyruvate; Km phosphoenolpyruvate 60 µM, shikimate 3-phosphate 3.2 µM, shikimate 3-phosphate 18 µM, shikimate 3-phosphate 48 µM, shikimate 3-phosphate 110 µM, shikimate 3-phosphate 140 µM, phosphate 2500 µM, phosphate 4600 µM, phosphoenolpyruvate 21 µM, phosphoenolpyruvate 22.3 µM, phosphoenolpyruvate 25 µM, phosphoenolpyruvate 40 µM, phosphoenolpyruvate 45 µM, phosphoenolpyruvate 88 µM, phosphoenolpyruvate 100 µM, phosphoenolpyruvate 150 µM, phosphoenolpyruvate 160 µM, phosphoenolpyruvate 22500 µM, shikimate 3-phosphate 20 µM, shikimate 3-phosphate 135 µM, 5-enolpyruvoyl-shikimate 3-phosphate 11 µM, phosphate 2.5 µM, phosphoenolpyruvate 15 µM, shikimate 3-phosphate 3.5 µM; kcat shikimate 3-phosphate 56.6 /s, 5-enolpyruvoyl-shikimate 3-phosphate 1.2e-05 /s, phosphoenolpyruvate 4.5e-06 /s, phosphoenolpyruvate 4.9e-05 /s, phosphoenolpyruvate 8e-05 /s, phosphoenolpyruvate 14 /s, phosphoenolpyruvate 26.4 /s, phosphoenolpyruvate 32 /s, phosphoenolpyruvate 100 /s; evidence: experimental, PMID 6351837, 4942558, 3518706, 6229418, 3121621, 4289188
7. 5-enolpyruvoyl-shikimate 3-phosphate => phosphate + chorismate (EC 4.2.3.5; CHORISMATE-SYNTHASE-RXN)
   enzyme: chorismate synthase, encoded by aroC (b2329); cofactors: FMNH2; inhibited by (6R)-6-fluoro-5-enolpyruvoylshikimate 3-phosphate (competitive), (6S)-6-fluoro-5-enolpyruvoylshikimate 3-phosphate (competitive); Km 5-enolpyruvoyl-shikimate 3-phosphate 1.3 µM; evidence: experimental, PMID 8703965, 7978236, 10956653, 7559411, 2969724
[L-phenylalanine biosynthesis I]
8. chorismate => prephenate (EC 5.4.99.5; CHORISMATEMUT-RXN)
   enzyme: chorismate mutase, encoded by pheA (b2599); inhibited by (S)-2-hydroxyglutarate, 2,4,6-trinitrobenzene sulfonate, L-phenylalanine (allosteric), citrate (competitive), prephenate (competitive); Km chorismate 24 µM; evidence: experimental, PMID 7030214. Note: In this enzyme reaction, chorismate undergoes a Claisen rearrangement to form prephenate (in [PMID 15820980]).
   enzyme: chorismate mutase, encoded by tyrA (b2600); inhibited by prephenate, L-tyrosine; Km chorismate 92 µM; evidence: experimental, PMID 7044424. Note: An alternate Km value of 140 µM has been reported for chorismate [PMID 6809460].  The Km for chorismate has been reported to shift to 40 µM in the presence of NAD+ [PMID 6338013].  Tyrosine cooperatively inhibits chorismate mutase activity in the presence of NAD+, although it never surpasses 50% inhibition of the reaction. NAD+ and tyrosine both dramatically increase the affinity of the enzyme for each other [PMID 6338013]. Contrasting research has shown that tyrosine is only a marginal inhibitor of chorismate mutase activity [PMID 16269762].
9. H+ + prephenate => 2-oxo-3-phenylpropanoate + H2O + CO2 (EC 4.2.1.51; PREPHENATEDEHYDRAT-RXN)
   enzyme: prephenate dehydratase, encoded by pheA (b2599); inhibited by α-oxo-1-carboxy-4-tetrahydrothiopyranpropanoate S-oxide (competitive), chorismate, 5,5'-dithio-bis-2-nitrobenzoate, L-phenylalanine (allosteric), trans-aconitate (competitive), α-oxo-1-carboxy-5,6-dihydrothiopyranpropanoate S-oxide (competitive), N-ethylmaleimide, tetranitromethane, cis-aconitate (competitive); Km prephenate 470 µM; evidence: experimental, PMID 7030214
10. 2-oxo-3-phenylpropanoate + L-glutamate <=> L-phenylalanine + 2-oxoglutarate (EC 2.6.1.1, 2.6.1.57, 2.6.1.27; RXN-10814)
   enzyme: phenylalanine aminotransferase, encoded by tyrB (b4054); cofactors: pyridoxal 5'-phosphate; inhibited by L-tyrosine, 3-methyl-2-oxobutanoate, L-leucine; Km L-phenylalanine 333 µM, 2-oxo-3-phenylpropanoate 3900 µM; evidence: experimental, PMID 236311. Note: Additional kinetic data pertaining to phenylalanine, phenylpyruvate, and oxaloacetate have been determined [PMID 236311, 15983].
   enzyme: phenylalanine transaminase, encoded by ilvE (b3770); evidence: experimental, PMID 378964
   enzyme: phenylalanine transaminase, encoded by aspC (b0928); cofactors: pyridoxal 5'-phosphate; inhibited by 2-methylaspartate (allosteric), maleate (competitive); Km L-phenylalanine 8000 µM; kcat L-phenylalanine 4.73 /s; evidence: experimental, PMID 11736651, 352693
[L-tryptophan biosynthesis]
11. chorismate + L-glutamine => H+ + anthranilate + pyruvate + L-glutamate (EC 4.1.3.27; ANTHRANSYN-RXN)
   enzyme: anthranilate synthase, encoded by trpD (b1263) + trpE (b1264); cofactors: Mg2+; inhibited by 7-methyl-L-tryptophan (competitive), L-tryptophan (noncompetitive), L-tryptophan (competitive); Km chorismate 1.2 µM, chorismate 5.5 µM; evidence: experimental, PMID 4886289. Note: Both tryptophan and 7-methyltryptophan are competitive inhibitors with respect to chorismate [PMID 5333199, 4904235].
12. anthranilate + 5-phospho-α-D-ribose 1-diphosphate => N-(5-phosphoribosyl)-anthranilate + diphosphate (EC 2.4.2.18; PRTRANS-RXN)
   enzyme: anthranilate phosphoribosyl transferase, encoded by trpD (b1263); Km anthranilate 0.58 µM, 5-phospho-α-D-ribose 1-diphosphate 50 µM; evidence: experimental, PMID 2428387. Note: Tryptophan is a competitive inhibitor with respect to 5-phosphoribosyl 1-pyrophosphate. The Ki for this inhibition is 0.5 µM [PMID 2428387].
13. N-(5-phosphoribosyl)-anthranilate => 1-(o-carboxyphenylamino)-1'-deoxyribulose 5'-phosphate (EC 5.3.1.24; PRAISOM-RXN)
   enzyme: phosphoribosylanthranilate isomerase, encoded by trpC (b1262); evidence: experimental, PMID 4865047, 7727401. Note: The N-(5'-phosphoribosyl)-anthranilate isomerase reaction catalyzed by TrpC is an intramolecular redox reaction, also known as an Amadori rearrangement. The proposed mechanism favors the direction of 1-(o-carboxyphenylamino)-1'-deoxyribulose-5'-phosphate formation (in [PMID 7727401]).
14. H+ + 1-(o-carboxyphenylamino)-1'-deoxyribulose 5'-phosphate => (1S,2R)-1-C-(indol-3-yl)glycerol 3-phosphate + CO2 + H2O (EC 4.1.1.48; IGPSYN-RXN)
   enzyme: indole-3-glycerol phosphate synthase, encoded by trpC (b1262); inhibited by 3-methylanthranilate, 5-methylanthranilate, anthranilate, 5-fluoroanthranilate, 4-methylanthranilate, rCdRP; Km 1-(o-carboxyphenylamino)-1'-deoxyribulose 5'-phosphate 5 µM; evidence: experimental, PMID 5332729. Note: In the indole-glycerol phosphate synthase reaction catalyzed by TrpC the substrate 1-(o-carboxyphenylamino)-1'-deoxyribulose-5'-phosphate undergoes an irreversible ring closure to yield indole-3-glycerol-phosphate, carbon dioxide and water (in [PMID 9605328]).  No cofactors or metal ions have been identified as essential for catalysis [PMID 2494074].
15. (1S,2R)-1-C-(indol-3-yl)glycerol 3-phosphate <=> indole + D-glyceraldehyde 3-phosphate (EC 4.1.2.8; RXN0-2381)
   enzyme: indoleglycerol phosphate aldolase, encoded by trpA (b1260); inhibited by indolepropanol phosphate (competitive); evidence: experimental, PMID 2888759, 13696310. Note: This partial reaction catalyzed by the α subunit alone is reversible, while the overall physiological reaction catalyzed by the α2β2 tryptophan synthase complex is not (in [PMID 1899028]).  The reverse partial reaction (indoleglycerol phosphate synthesis) catalyzed by either the α2β2 complex [PMID 949971], or the α subunit [PMID 949972], has been subjected to steady-state kinetic analysis to define the reaction mechanism.
16. indole + L-serine => L-tryptophan + H2O (EC 4.2.1.122; RXN0-2382)
   enzyme: tryptophan synthase, encoded by trpB (b1261); cofactors: pyridoxal 5'-phosphate; evidence: experimental, PMID 2021608. Note: In this reaction indole condenses with L-serine to produce L-tryptophan. The ability of the isolated, purified holo-β2-subunit of tryptophan synthase (containing two molecules of pyridoxal 5'-phosphate bound per dimer) to catalyze this reaction was shown in experiments that compared the activities of native holo-β2-subunit and holo-β2-subunit proteolytically nicked at E-296 [PMID 2021608].  This β subunit-catalyzed partial reaction is considered to be practically irreversible (in [PMID 1899028]).
[L-tyrosine biosynthesis I]
17. prephenate + NAD+ => 4-hydroxyphenylpyruvate + CO2 + NADH (EC 1.3.1.12; PREPHENATEDEHYDROG-RXN)
   enzyme: prephenate dehydrogenase, encoded by tyrA (b2600); inhibited by L-tyrosine (competitive); Km prephenate 130 µM; evidence: experimental, PMID 7044424. Note: Tyrosine inhibits competitively with respect to prephenate, with a kI of 100 µM [PMID 4929151, 16269762, 6338013].
   follows step 8
18. 4-hydroxyphenylpyruvate + L-glutamate <=> L-tyrosine + 2-oxoglutarate (EC 2.6.1.1, 2.6.1.57, 2.6.1.5, 2.6.1.27; TYROSINE-AMINOTRANSFERASE-RXN)
   enzyme: tyrosine aminotransferase, encoded by aspC (b0928); evidence: experimental, PMID 352693
   enzyme: tyrosine aminotransferase, encoded by tyrB (b4054); cofactors: pyridoxal 5'-phosphate; inhibited by L-tyrosine, 3-methyl-2-oxobutanoate, L-leucine; Km L-tyrosine 625 µM, 2-oxoglutarate 2500 µM, 4-hydroxyphenylpyruvate 3900 µM; evidence: experimental, PMID 236311. Note: Additional kinetic data pertaining to tyrosine, p-hydroxyphenylpyruvate, and oxaloacetate have been determined [PMID 236311, 15983].
[2-carboxy-1,4-naphthoquinol biosynthesis]
19. chorismate <=> isochorismate (EC 5.4.4.2; ISOCHORSYN-RXN)
   enzyme: isochorismate synthase, encoded by entC (b0593); cofactors: Mg2+; Km chorismate 7 µM, isochorismate 5 µM, chorismate 14 µM; kcat chorismate 0.67 /s, chorismate 2.88 /s, isochorismate 1.8 /s; evidence: experimental, PMID 2536681, 4928016, 2684979, 2139795, 20079748. Note: The equilibrium constant for the reaction is 0.56, lying towards the side of chorismate [PMID 2139795].
   enzyme: isochorismate synthase, encoded by menF (b2265); cofactors: Mg2+; inhibited by 2-mercaptoethanol, N-ethylmaleimide, L-dithiothreitol; Km chorismate 166.9 µM, chorismate 192 µM, chorismate 195 µM, isochorismate 119 µM; kcat chorismate 0.35 /s, chorismate 1.33 /s; evidence: experimental, PMID 8764478, 9150206, 9795253, 17240978
20. H+ + isochorismate + 2-oxoglutarate => 2-succinyl-5-enolpyruvoyl-6-hydroxy-3-cyclohexene-1-carboxylate + CO2 (EC 2.2.1.9; 2.5.1.64-RXN)
   enzyme: 2-succinyl-5-enolpyruvyl-6-hydroxy-3-cyclohexene-1-carboxylate synthase, encoded by menD (b2264); cofactors: thiamine diphosphate, Mg2+, Mn2+; inhibited by tetrahydrothiamine diphosphate; Km 2-oxoglutarate 2.9 µM, isochorismate 0.08 µM, 2-oxoglutarate 9.9 µM, isochorismate 0.053 µM, 2-oxoglutarate 1.5 µM; kcat 2-oxoglutarate 0.286667 /s, isochorismate 0.336667 /s, isochorismate 0.283333 /s, 2-oxoglutarate 0.075 /s, isochorismate 0.05 /s; evidence: experimental, PMID 7026552, 17760421, 6337125, 21928762, 20199062, 30341164. Note: Association and dissociation constants were measured for thiamine diphosphate (1.3 - 1.39 x 10^-8 M) and oxoglutarate (1.19 - 7.5 x 10^-8 M) [PMID 19703421].
21. 2-succinyl-5-enolpyruvoyl-6-hydroxy-3-cyclohexene-1-carboxylate => (1R,6R)-6-hydroxy-2-succinylcyclohexa-2,4-diene-1-carboxylate + pyruvate (EC 4.2.99.20; RXN-9310)
   enzyme: (1R,6R)-2-succinyl-6-hydroxy-2,4-cyclohexadiene-1-carboxylate synthase, encoded by menH (b2263); Km 2-succinyl-5-enolpyruvoyl-6-hydroxy-3-cyclohexene-1-carboxylate 10.1 µM, 2-succinyl-5-enolpyruvoyl-6-hydroxy-3-cyclohexene-1-carboxylate 19.1 µM, 2-succinyl-5-enolpyruvoyl-6-hydroxy-3-cyclohexene-1-carboxylate 8.3 µM; kcat 2-succinyl-5-enolpyruvoyl-6-hydroxy-3-cyclohexene-1-carboxylate 147 /s, 2-succinyl-5-enolpyruvoyl-6-hydroxy-3-cyclohexene-1-carboxylate 167 /s; evidence: experimental, PMID 18284213. Note: MenH was found to be a very efficient enzyme, with Kcat/KM = 2.0 x 10^7 M^-1s^-1. It does not appear to require the presence of a cofactor or divalent cation for activity [PMID 18284213].
22. (1R,6R)-6-hydroxy-2-succinylcyclohexa-2,4-diene-1-carboxylate => 2-succinylbenzoate + H2O (EC 4.2.1.113; O-SUCCINYLBENZOATE-COA-SYN-RXN)
   enzyme: o-succinylbenzoate synthase, encoded by menC (b2261); cofactors: Mg2+; Km (1R,6R)-6-hydroxy-2-succinylcyclohexa-2,4-diene-1-carboxylate 16 µM; evidence: experimental, PMID 6337125, 10194342, 11403626
23. ATP + 2-succinylbenzoate + coenzyme A => AMP + diphosphate + 4-(2'-carboxyphenyl)-4-oxobutyryl-CoA (EC 6.2.1.26; O-SUCCINYLBENZOATE-COA-LIG-RXN)
   enzyme: o-succinylbenzoate—CoA ligase, encoded by menE (b2260); cofactors: Mg2+; inhibited by diethylpyrocarbonate, Fe2+, Hg2+; Km 2-succinylbenzoate 1 µM, coenzyme A 360 µM, 2-succinylbenzoate 16 µM, ATP 73.5 µM; kcat 2-succinylbenzoate 0.766667 /s; evidence: experimental, PMID 6754698, 8626063, 8955296, 9324253, 26394156
24. H+ + 4-(2'-carboxyphenyl)-4-oxobutyryl-CoA => 1,4-dihydroxy-2-naphthoyl-CoA + H2O (EC 4.1.3.36; NAPHTHOATE-SYN-RXN)
   enzyme: 1,4-dihydroxy-2-naphthoyl-CoA synthase, encoded by menB (b2262); cofactors: hydrogen carbonate; inhibited by nitrate (competitive), 1,4-dihydroxy-2-naphthoyl-CoA (competitive); Km 4-(2'-carboxyphenyl)-4-oxobutyryl-CoA 25.9 µM; kcat 4-(2'-carboxyphenyl)-4-oxobutyryl-CoA 0.062 /s, 4-(2'-carboxyphenyl)-4-oxobutyryl-CoA 620 /s; evidence: experimental, PMID 6117313, 6754698, 1629162, 7045104, 20643650, 21627110, 21830810. Note: Nitrate is a competitive inhibitor with respect to the bicarbonate cofactor [PMID 20643650].  MenB and DHNA-CoA form a tight complex with a dissociation constant of less than 500 nM [PMID 21627110].
25. 1,4-dihydroxy-2-naphthoyl-CoA + H2O => H+ + 2-carboxy-1,4-naphthoquinol + coenzyme A (EC 3.1.2.28; RXN-9311)
   enzyme: 1,4-dihydroxy-2-naphthoyl-CoA hydrolase, encoded by menI (b1686); Km benzoyl-CoA 25 µM, 1-hydroxy-2-naphthoyl-CoA 8 µM, 1,4-dihydroxy-2-naphthoyl-CoA 2.5 µM; kcat benzoyl-CoA 17.7 /s, 1-hydroxy-2-naphthoyl-CoA 14.8 /s, 1,4-dihydroxy-2-naphthoyl-CoA 6.2 /s; evidence: experimental, PMID 23564174, 24992697, 25010423. Note: The enzyme also has significant hydrolytic activity towards other aryl-CoA thioester substrates, but little activity towards acyl-CoA thioesters [PMID 23564174]. The substrate range was further investigated in [PMID 24992697].
[demethylmenaquinol-8 biosynthesis I]
26. all-trans-octaprenyl diphosphate + 2-carboxy-1,4-naphthoquinol + H+ => demethylmenaquinol-8 + diphosphate + CO2 (EC 2.5.1.74; DMK-RXN)
   enzyme: 1,4-dihydroxy-2-naphthoate octaprenyltransferase, encoded by menA (b3930); cofactors: Mg2+; evidence: experimental, PMID 949474, 9573170
